PDE1B
Type: protein
Organism: Homo sapiens
Identifier: Q01064
Protein name: Dual specificity calcium/calmodulin-dependent 3',5'-cyclic nucleotide phosphodiesterase 1B

Curated causal relations that act on it:
- 3-isobutyl-1-methyl-7H-xanthine (small molecule) down-regulates the activity of PDE1B by chemical inhibition.
  Evidence (PMID 22014080; Homo sapiens): Until now, very few inhibitors of PDE1 were available for evaluating the contribution of PDE1 in tissue and cell function. Vinpocetine (Ahn et al., 1989) and 8-methoxymethyl-IBMX (Ahn et al., 1997) are common PDE1 inhibitors.